4alpha-methyl-5alpha-cholesta-8,14,24-trien-3beta-ol (cpd23612) in ModelSEED biochemistry

formula C28H44O, charge 0, mass 396.0; SMILES CC(C)=CCC[C@@H](C)[C@H]1CC=C2C3=C(CC[C@@]21C)[C@@]1(C)CC[C@H](O)[C@@H](C)[C@@H]1CC3; InChIKey QJVMEAZHJKXWJD-HESBYNJASA-N

Synonyms: cholesta-8,14,24-trien-3-ol, 4-methyl-, (3beta,4alpha,5alpha)-

MetaCyc CPD-12853

Formed in:
- 3 NADPH + 3 O2 + 2 H+ + 29-norlanosterol => 4 H2O + 3 NADP + Formate + 4alpha-methyl-5alpha-cholesta-8,14,24-trien-3beta-ol (rxn22210, EC 1.14.13.70)
- NADP + 4-methylzymosterol <=> NADPH + H+ + 4alpha-methyl-5alpha-cholesta-8,14,24-trien-3beta-ol (rxn44330)
- 3 O2 + 3 Reduced flavin + 29-norlanosterol <=> 4 H2O + Formate + 4 H+ + 3 Flavin + 4alpha-methyl-5alpha-cholesta-8,14,24-trien-3beta-ol (rxn44854)
- O2 + Reduced flavin + 14alpha-formyl-4alpha-methyl-5alpha-cholesta-8,24-dien-3beta-ol <=> H2O + Formate + 2 H+ + Flavin + 4alpha-methyl-5alpha-cholesta-8,14,24-trien-3beta-ol (rxn57358)
Consumed in:
- 3 NADPH + 4alpha-methyl-5alpha-cholesta-8,14,24-trien-3beta-ol => 3 NADP + H+ + 4-methylzymosterol (rxn22208, EC 1.3.1.-)